UBC
Organism: Homo sapiens
Protein name: Polyubiquitin-C

Receptors in cell-cell communication lists:
1. ADRB2 (Beta-2 adrenergic receptor): listed by LRdb, OmniPath ligrecextra
2. ERBB2 (Receptor tyrosine-protein kinase erbB-2): listed by LRdb, OmniPath ligrecextra
3. FGFR2 (Fibroblast growth factor receptor 2): listed by LRdb, OmniPath ligrecextra
4. LDLR (Low-density lipoprotein receptor): listed by LRdb, OmniPath ligrecextra
5. LRP2 (Low-density lipoprotein receptor-related protein 2): listed by LRdb, OmniPath ligrecextra
6. RIPK1 (Receptor-interacting serine/threonine-protein kinase 1): listed by LRdb, OmniPath ligrecextra; PMID 20577214, 22179575, 21113135, 25423073
7. SMAD3 (SMAD family member 3): listed by LRdb, OmniPath ligrecextra
8. TGFBR1 (TGF-beta receptor type-1): listed by LRdb, OmniPath ligrecextra
9. TGFBR2 (TGF-beta receptor type-2): listed by LRdb, OmniPath ligrecextra
10. TLR4 (Toll-like receptor 4): listed by LRdb, OmniPath ligrecextra